Candidate Homo sapiens genes, from OCR of the figure and alias matching: NLRP3, KEAP1, STING1, TBK1, JAK1, UBR5, TFEB, ATF3, PRDX5, NEK7, PADI4, TET2, NFE2L2, IRF3, GSDMD, EIF2S1, CGAS, MAVS, NFKBIZ, IL6, IFNB1

Caption: Immunoregulatory mechanisms of itaconate and its derivatives in macrophages. Itaconate and its derivatives modulate both pro-inflammatory and anti-inflammatory signaling pathways in activated macrophages. The derivative 4-OI stabilizes NFE2L2 via electrophilic alkylation of KEAP1, promoting its nuclear translocation and transcriptional activation of antioxidant and anti-inflammatory genes. Concurrently, itaconic acid and DMI suppress IL6 production by inhibiting the NFKBIZ/IκBζ–ATF3 transcriptional axis. 4-OI covalently modifies STING1, inhibiting the STING1–IRF3 pathway and attenuating type I interferon signaling. Similarly, both itaconate and 4-OI alkylate TBK1, impairing its dimerization and consequently suppressing type I interferon responses. 4-OI also targets JAK1 through S-itaconylation, thereby inhibiting downstream STAT activation. In addition, 4-OI inhibits NLRP3 inflammasome activation, promotes TFEB nuclear translocation to enhance lysosomal biogenesis, and competitively inhibits TET2 demethylase activity, influencing epigenetic regulation. In contrast, endogenous itaconate can activate type I IFN signaling through two distinct mechanisms. First, inhibition of SDH by itaconate promotes mtRNA release via VDAC; cytosolic mtRNA is sensed by RIG-I and MDA5, leading to MAVS-dependent recruitment of TBK1, phosphorylation of IRF3, and induction of IFNB1. Second, non-covalent inhibition of PRDX5 increases mitochondrial ROS, which activate the cGAS–STING1 pathway to induce IFNB1 expression. Collectively, these findings highlight the dual, context-dependent roles of itaconate in immune regulation.4-OI: 4-Octyl itaconate; ATF3: Activating transcription factor 3; cGAS: Cyclic GMP-AMP synthase; DMI: Dimethyl itaconate; IFN: Interferon; EIF2S1: Eukaryotic translation initiation factor 2 subunit alpha; GSDMD: Gasdermin D; IFNB1: Interferon-beta1; IL6: Interleukin 6; IRF3: Interferon regulatory factor 3; JAK1: Janus kinase 1; KEAP1: Kelch-like ECH-associated protein 1; MAVS: Mitochondrial antiviral signaling protein; MDA5: Melanoma differentiation–associated protein 5; mtRNA: Mitochondrial RNA; NEK7: NIMA-related kinase 7; NETosis: Neutrophil extracellular trap–mediated cell death; NF-κB: Nuclear factor-κB; NFE2L2: NFE2-like bZIP transcription factor 2; NFKBIZ/IκBζ: Nuclear factor of κ light polypeptide gene enhancer in B-cells inhibitor ζ; NLRP3: NLR family pyrin domain containing 3; PADI4: Peptidyl arginine deiminase 4; PRDX5: Peroxiredoxin 5; RIG-I: Retinoic acid-inducible gene I; ROS: Reactive oxygen species; SDH: Succinate dehydrogenase; STING1: Stimulator of interferon response cGAMP interactor 1; STAT1: Signal transducer and activator of transcription 1; TBK1: TANK-binding kinase 1; TFEB: Transcription factor EB; TET2: Tet methylcytosine dioxygenase 2; UBR5: Ubiquitin protein ligase E3 component N-recognin 5; VDAC: Voltage-dependent anion channel
Paper: Itaconate modifications: Mechanisms and applications. Yingyi Yang, et al. J Intensive Med. 2026 Apr;6(2). PMC13100862, F2
Pathway figure: Immunoregulatory mechanisms of itaconate and its derivatives in macrophages
